Hyal4 (MGI:MGI:1924292)
Organism: Mus musculus
Type: Gene Ontology causal activity model

Annotated activities:
- Hyal4 has hyalurononglucosaminidase activity [PMID 23086929]
- Hyal4 acts causally upstream of or within chondroitin sulfate proteoglycan catabolic process [PMID 23086929]
Other statements:
- Hyal4 (located in cell surface (part of spermatid)) [PMID 23086929]